Pathway figure: Milk protein Alpha-casein functions as a tumor suppressor via activation of STAT1 signaling, effectively preventing breast cancer tumor growth and metastasis
Paper: The milk protein α-casein functions as a tumor suppressor via activation of STAT1 signaling, effectively preventing breast cancer tumor growth and metastasis. Gloria Bonuccelli, et al. Cell Cycle. 2012 Nov 1;11(21):3972-3982. PMC3507493, F14
Text mining of the figure suggests these Homo sapiens genes: IFNA7, IFNA5, IFNA2, IFNB1, IFNA4, IFNA1, STAT1, IFNA16, IFNA8, IFNA14, IFNK, IFNA6, IFNW1, IFNA13, IFNA21, IFNA17, IFNA10

Caption: Figure 14. α-casein behaves as a signaling molecule. Mechanistically, α-casein functionally induced interferon-associated STAT1-signaling and reduced the “stemness” of mammary tumor cells. Thus, α-casein may mediate its tumor suppressor effects by conferring a more “differentiated” mammary cell phenotype. These findings define a previously unrecognized signal transduction pathway and identify α-casein as a signaling molecule.
